Organism: Mus musculus
Source: CORUM 5.0

Subunits:
Or5ak22
Rtp1

Complex: Olfr992-Rtp1 complex